Stress Flips a Chromatin Switch to Wake Up Latent Virus
Stress Flips a Chromatin Switch to Wake Up Latent Virus. Daphne C. Avgousti, et al. Cell Host Microbe. 2015 Dec 9;18(6):639-641. PMC5862143, F1

Initially, the episomal viral genome is coated with repressive chromatin marks such as H3K9me3 at promoters. As stress increases, the JNK signaling pathway is activated and phosphorylation on H3S10 allows transcription of viral genes without the removal of H3K9me3, passing the threshold for reactivation. With an increase in transcription of viral genes such as VP16, the reactivation enters Phase II with the re-writing of active marks such as H3K9ac on the viral genomes, viral replication, and progeny production.

Possible Homo sapiens genes, matched automatically to the figure's text: MAPK8, MAPK9, MAPK10
